Pathway: L-arabinose degradation via L-ribulose
Organism: Yersinia pestis bv. Antiqua (strain Angola)

Class: Carbohydrate degradation

Sub-pathway: D-xylulose 5-phosphate from L-arabinose (bacterial route)
Step 1 of 3: L-arabinose isomerase, gene araA (YpAngola_A2259), UniProt A9R8V1, EC 5.3.1.4
  beta-L-arabinopyranose = L-ribulose [RHEA:14821]
  Cofactors: Mn(2+)
  Evidence for the pathway: by sequence model
